Relations of Homo sapiens VAV3-AS1 in Comparative Toxicogenomics Database, through Pathway Commons

VAV3-AS1 is affected by aflatoxin B1 [PMID 30157460].